Caption: The main metabolic pathways and crucial metabolites in macrophages. Ru5P, d-ribulose-5-phosphate; Xu5P, d-xylulose-5-phosphate; RPE, ribulose 5-phosphate 3-epimerase; PPP, pentose phosphate pathway; TCA, tricarboxylic acid; FAS, fatty acid synthesis; FAO, fatty acid oxidation; Acetyl-CoA, acetyl-Coenzyme A; OXPHOS, oxidative phosphorylation; α-KG, α-ketoglutarate.
Paper: Effects of Metabolism on Macrophage Polarization Under Different Disease Backgrounds. Jia-Xue Sun, et al. Front Immunol. 2022;13:880286. PMC9331907, F2
Pathway figure: Metabolism on Macrophage Polarization Under Different Disease Backgrounds
